Phenylalanine synthesis

Functional roles, each with the reactions it catalyses.

Aspartate aminotransferase (EC 2.6.1.1)
  rxn00260: 2-Oxoglutarate + L-Aspartate <=> L-Glutamate + Oxaloacetate
  rxn00527: 2-Oxoglutarate + L-Tyrosine <=> L-Glutamate + p-hydroxyphenylpyruvate
  rxn02339: 2-Oxoglutarate + 4-Hydroxy-L-glutamate <=> L-Glutamate + 4-Hydroxy-2-oxoglutarate
Aromatic-amino-acid aminotransferase (EC 2.6.1.57)
  rxn00493: 2-Oxoglutarate + L-Phenylalanine <=> L-Glutamate + Phenylpyruvate
Chorismate mutase (EC 5.4.99.5)
  rxn01256: Chorismate => Prephenate
Prephenate dehydratase (EC 4.2.1.51)
  rxn01000: H+ + Prephenate => H2O + CO2 + Phenylpyruvate

Class: Amino Acids and Derivatives > Aromatic amino acids and derivatives